Regulon: NrdR regulon
Species: Actinobacillus pleuropneumoniae serovar 7 str. AP76
Database: RegPrecise 3
Biological process: Deoxyribonucleotide biosynthesis
Effector: Deoxyribonucleotides
Regulator family: NrdR
Regulator locus tag: APP7_0753
Regulog: NrdR - Pasteurellales
Regulator type: Transcription factor
Regulation mode: repressor
Size: 6 genes in 3 operons
Method: comparative genomics reconstruction; positions are relative to the first gene's start codon

Regulated operons:
- nrdA-nrdB. Sites: AAACAATATCTTGTAT at -78 (score 5.4); CCACAAGATATAGTGG at -47 (score 5). Genes: nrdA (APP7_1045): Ribonucleotide reductase of class Ia (aerobic), alpha subunit (EC 1.17.4.1); nrdB (APP7_1046): Ribonucleotide reductase of class Ia (aerobic), beta subunit (EC 1.17.4.1).
- nrdG-nrdD. Sites: TCACAATATATTGTGT at -62 (score 5.5); ACACAACATATAGTAA at -30 (score 5). Genes: nrdG (APP7_0167): Ribonucleotide reductase of class III (anaerobic), activating protein (EC 1.97.1.4); nrdD (APP7_0166): Ribonucleotide reductase of class III (anaerobic), large subunit (EC 1.17.4.2).
- nrdB-nrdA. Sites: ATACAATATCTAGTAT at -180 (score 5.2); ACACTAGATATGGGTT at -149 (score 4.3). Genes: nrdB (APP7_0149): Ribonucleotide reductase of class Ia (aerobic), beta subunit (EC 1.17.4.1); nrdA (APP7_0150): Ribonucleotide reductase of class Ia (aerobic), alpha subunit (EC 1.17.4.1).
